Relations of Homo sapiens UBALD2 in Comparative Toxicogenomics Database, through Pathway Commons
Gene-to-gene relations here were derived automatically, often by joining two papers through a shared chemical. They need not mean that one gene acts on the other.

UBALD2 has its expression controlled by EGF [PMID 24758408]; TGFB1 [PMID 30165855].
UBALD2 has its state changed by AQP7 [PMID 11972053, 32406909]; AQP9 [PMID 11972053, 19341753, 32406909]; AS3MT [PMID 28537708, 32406909]; CTSL [PMID 23968587, 32406909]; GSTO1 [PMID 16930657, 32406909]; PNP [PMID 12928150, 19248796, 32406909]; SLCO1B1 [PMID 16479312, 32406909].
UBALD2 is affected by (-)-demecolcine [PMID 23649840]; (-)-epigallocatechin 3-gallate [PMID 22079256]; 17beta-estradiol [PMID 18556351, 23019147, 24758408, 30165855, 31614463]; 2,3,7,8-tetrachlorodibenzodioxine [PMID 20106945, 20819909, 21632981]; 4,4'-sulfonyldiphenol [PMID 31601247]; Lactic Acid [PMID 30851411]; Licochalcone B [PMID 33647349]; N(alpha)-methyl-L-tryptophan [PMID 31054353]; Vincristine [PMID 23649840]; aflatoxin B1 [PMID 21641981]; aristolochic acid A [PMID 33212167]; arsenite(3-) [PMID 32406909]; benzo[a]pyrene [PMID 27901495]; benzo[a]pyrene diol epoxide I [PMID 20018196]; bisphenol A [PMID 21786754, 25181051, 30903817, 32156529, 36232920]; cadmium atom [PMID 35301059]; cisplatin [PMID 27594783]; cobalt dichloride [PMID 19320972]; coumestrol [PMID 19167446]; cyclosporin A [PMID 25562108]; doxorubicin [PMID 29803840]; ethyl methanesulfonate [PMID 23649840]; formaldehyde [PMID 23649840]; methyl methanesulfonate [PMID 23649840]; methylmercury chloride [PMID 28001369].
UBALD2 is affected by niclosamide [PMID 36318118]; paracetamol [PMID 21420995, 22230336]; potassium chromate [PMID 22079256]; urethane [PMID 28818685]; valproic acid [PMID 25979313].
UBALD2 is in a complex with G3BP1.